MNXR137598: trehalose-monomycolate-synthesis

Reaction: cis-cyclopropane-keto-meroacid-1-mycolate-ppm + alpha,alpha-trehalose 6-phosphate = cis-keto1-trehalose-monomyclolate-phosphate + Polyprenyl-mannose
Not balanced or not checked.
Compounds:
- cis-cyclopropane-keto-meroacid-1-mycolate-ppm (MNXM11066; seedM:cpd16936)
- alpha,alpha-trehalose 6-phosphate (MNXM448; chebi:58429), C12H21O14P, charge -2, SMILES O=P([O-])([O-])OC[C@H]1O[C@H](O[C@H]2O[C@H](CO)[C@@H](O)[C@H](O)[C@H]2O)[C@H](O)[C@@H](O)[C@@H]1O
- cis-keto1-trehalose-monomyclolate-phosphate (MNXM11109; seedM:cpd16938)
- Polyprenyl-mannose (MNXM2417; seedM:cpd16973)

The same reaction in each source database:
- ModelSEED rxn13557 (trehalose-monomycolate-synthesis; TMMS4): H+ + Trehalose 6-phosphate + cis-cyclopropane-keto-meroacid-1-mycolate-ppm = cis-keto1-trehalose-monomyclolate-phosphate + Polyprenyl-mannose
